Ortholog: 3-hydroxyacyl-[acyl-carrier protein] dehydratase / trans-2-decenoyl-[acyl-carrier protein] isomerase
KEGG ortholog K01716
Symbol: fabA
EC: 4.2.1.59, 5.3.3.14

## Reactions catalysed
  (3R)-3-Hydroxybutanoyl-[acyl-carrier protein] <=> But-2-enoyl-[acyl-carrier protein] + H2O (R04428)
  (3R)-3-Hydroxydecanoyl-[acyl-carrier protein] <=> trans-Dec-2-enoyl-[acp] + H2O (R04535)
  (3R)-3-Hydroxyoctanoyl-[acyl-carrier protein] <=> trans-Oct-2-enoyl-[acp] + H2O (R04537)
  (3R)-3-Hydroxypalmitoyl-[acyl-carrier protein] <=> trans-Hexadec-2-enoyl-[acp] + H2O (R04544)
  (3R)-3-Hydroxytetradecanoyl-[acyl-carrier protein] <=> trans-Tetradec-2-enoyl-[acp] + H2O (R04568)
  (3R)-3-Hydroxyhexanoyl-[acyl-carrier protein] <=> trans-Hex-2-enoyl-[acp] + H2O (R04954)
  (3R)-3-Hydroxydodecanoyl-[acyl-carrier protein] <=> trans-Dodec-2-enoyl-[acp] + H2O (R04965)
  trans-Dec-2-enoyl-[acp] <=> cis-Dec-3-enoyl-[acp] (R07639)
  (3R)-3-Hydroxyacyl-[acyl-carrier protein] <=> trans-2,3-Dehydroacyl-[acyl-carrier protein] + H2O (R10208)

## Pathways
  Fatty acid biosynthesis (map00061)
  Metabolic pathways (map01100)
  Fatty acid metabolism (map01212)

## Modules
  Fatty acid biosynthesis, elongation (M00083)

## Functional classification
  KEGG Orthology (KO) > Brite Hierarchies > Protein families: metabolism > Lipid biosynthesis proteins
  Enzymes > 4. Lyases > 4.2  Carbon-oxygen lyases > 4.2.1  Hydro-lyases > 4.2.1.59  3-hydroxyacyl-[acyl-carrier-protein] dehydratase
  Enzymes > 5. Isomerases > 5.3  Intramolecular oxidoreductases > 5.3.3  Transposing C=C bonds > 5.3.3.14  trans-2-decenoyl-[acyl-carrier protein] isomerase
  Lipid biosynthesis proteins > Fatty acid synthase > Component type

## Genes in model organisms
  Escherichia coli K-12 MG1655: fabA
  Pseudomonas aeruginosa PAO1: fabA

## Cross-references
  COG: COG0764
  GO: 0019171 0034017

## References
  Cronan JE Jr et al. Derived amino acid sequence and identification of active site residues of Escherichia coli beta-hydroxydecanoyl thioester dehydrase. J Biol Chem 263:4641-6 (1988) PMID:2832401
  Heath RJ and Rock CO. Roles of the FabA and FabZ beta-hydroxyacyl-acyl carrier protein dehydratases in Escherichia coli fatty acid biosynthesis. J Biol Chem 271:27795-801 (1996) PMID:8910376
